MNXR179373: LEUCPEL-RXN

Reaction: 2-oxoglutarate + (2R,3S,4S)-3,4-leucopelargonidin + O2 = Pelargonidin + CO2 + succinate
Not balanced or not checked.
Compounds:
- 2-oxoglutarate (MNXM1368744; chebi:16810), C5H4O5, charge -2, SMILES O=C([O-])CCC(=O)C(=O)[O-]
- (2R,3S,4S)-3,4-leucopelargonidin (MNXM2221; chebi:17343), C15H14O6, charge 0, SMILES OC1=CC=C([C@H]2OC3=C(C(O)=CC(O)=C3)[C@H](O)[C@@H]2O)C=C1
- O2 (MNXM735438; chebi:15379), O2, charge 0, SMILES O=O
- Pelargonidin (MNXM1369124; seedM:cpd03501), C15H9O5, charge -1, SMILES O=C1C=C([O-])C2=CC(=O)C(C3=CC=C(O)C=C3)OC2=C1
- CO2 (MNXM13; chebi:16526), CO2, charge 0, SMILES O=C=O
- succinate (MNXM25; chebi:30031), C4H4O4, charge -2, SMILES O=C([O-])CCC(=O)[O-]

The same reaction in each source database:
- ModelSEED rxn30725 (LEUCPEL-RXN; reac_473): O2 + 2-Oxoglutarate + cis-3,4-Leucopelargonidin = CO2 + Succinate + Pelargonidin
